Ethylnitrosourea
Mus musculus, Comparative Toxicogenomics Database, MeSH D005038

Ethylnitrosourea results in increased mutagenesis of gene:
- Aff1, Apc, Cacna1a, Cacna2d2, Card11, Cd83, Celsr1, Col4a1, Cryaa, Dmd, Dst, Dync1h1, Emx2, Fech, Foxf2, Ggt1, Gja8, Gjb2, Gna11, Gnaq, Gnas, Grid2, hb, Itpkb, Jag1, Jak3, Kcne1, Kcnj11, Kcnq1, Lama2, Lepr, Myb, Npr3, Pax3, Pax6, Pkd1, Plcg2, Pmp22, Polq, Ptprc, Rab3a, Rasgrf1, Rgs2, Slc4a1, Smad2, Smad4, Ticam1, Tlr9, Twist1, Zfpm2, Zic2 (PMID 16724327)
- Aip, Ap2m1, Bad, Bahd1, Bcap31, Bop1, Cep104, Commd4, Ddx5, Dnajc2, Dnm3, Eif3j1, Exosc5, Fam216a, Gal3st3, Gpr153, Ifi35, Kcnh3, Kcnk4, Kmt2b, Lsm3, Man2c1, Mcm3ap, Slc33a2, Mir425, Parp9, Pcdhb18, Pitpnm1, Pold1, Ppfia3, Sfi1, Smarcb1, Snora75, Spata25, Spib, Stxbp4, Tmed4, Trim11, Trpm4, Tsr3, Unkl, Usp16, Wdr6, Zmiz1os1 (PMID 27776689)
- Alg5, Arl13b, Disp1, Dync2h1, Epb41l5, Hectd1, Ift172, Ift88, Kif3a, Nckap1, Nup133, Poglut1, Pten, Rab23, Smo, Tbx6, Ugdh, Zfp568 (PMID 15755804)
- a, Bmp5, Myo5a, Tyrp1 (PMID 10517996)
- Adgrv1, Myo6, Otof, Pjvk (PMID 17329413)
- Gpr33, Mc3r, Mc4r (PMID 16720677)
- Ikzf1, Kras, Trp53 (PMID 15790496)
- Ins2, Insr, Sim1 (PMID 18056790)
- Ednrb, Oca2 (PMID 17174358)
- Fah, Tyr (PMID 16180137)
- Foxn1, Otop1 (PMID 16972005)
- Gja1, Sema3c (PMID 15548583)
- Hr, Igf1r (PMID 16461637)
- Ankrd11 (PMID 17986521)
- Arcn1 (PMID 20502676)
- Bcat2 (PMID 14755340)
- Brwd1 (PMID 18353305)
- Cd36 (PMID 15690042)
- Egfr (PMID 15366372)
- Frem1 (PMID 23221805)
- Gata1 (PMID 16966598)
- Gck (PMID 15102714)
- Gli3 (PMID 18397875)
- Gnrhr (PMID 15625238)
- Hikeshi (PMID 16157679)
- Hoxd12 (PMID 19108020)
- Hprt1 (PMID 32529823)
- Jchain (PMID 15175647)
- Kcnj8 (PMID 18026101)
- Kit (PMID 15820307)
- Krt71 (PMID 17143583)
- Ldha (PMID 7534515)
- Lrp5 (PMID 18263894)
- Lta (PMID 18384745)
- Mir96 (PMID 19363478)
- Mtor (PMID 15485918)
- Ncaph2 (PMID 17640884)
- Nsun7 (PMID 17442852)
- Oca2 (PMID 9475716)
- Pcdh15 (PMID 15811708)
- Pcsk5 (PMID 18519639)
- Pde6b (PMID 16123450)
- Piga (PMID 24105957)
- Qki (PMID 16245024)
- Rho (PMID 16332273)
- Rpl27a (PMID 21674502)
- Sagg (PMID 16424879)
- Scn8a (PMID 19261867)
- Stat1 (PMID 16688530)
- Stx2 (PMID 18277055)
- Ttc21b (PMID 18327258)
- Zap70 (PMID 17767948)

Ethylnitrosourea results in increased mutagenesis of mRNA:
- Aars1, Abcd1, Adam1a, Adam26b, Agap1, Aldh1l2, Alms1, Ankrd6, Atf7ip, C3, Cabcoco1, Cct8, Cdan1, Ceacam2, Cep95, Chd9, Chst14, Col6a3, Cox11, Cpn1, Ctsll3, Cyp17a1, Cyp46a1, Dalrd3, Dchs1, Dclre1b, Dcp1b, Defb46, Derl3, Dhx37, Dhx38, Dnah5, Dscam, Dtx3l, Dvl3, Fam98a, Fancc, Fat2, Fmn2, Fryl, Gcm2, Gli1, Gpatch2, Gpkow, Gsdme, Hes3, Hfe, Hmcn2, Hrc, Iqck, Irx6, Kcna2, Klk8, Krt35, Krtap5-3, Lamb3, Lhx4, Lnx2, Lpar3, Lrp2, Lrp8, Lrrc14, Ly9, Lypd2, Madd, Med12l, Mettl24, Slc60a2a, Nifk, Mpo, Muc4, Muc6, Myh2, Neurl2, Nlrp4f, Obscn, Or10d3, Or1j15, Or2ag13, Or4p21, Or5e1, Or6c208, Or7e165, Or9e1, Osbp2, Osbpl6, Pcdhb19, Pde4c, Pkd1, Pkdrej, Plcb3, Plekhm3, Plin1, Plin3, Plxnb2, Polr1e, Prkar1b, Ptpn18, Rbm22, Rdh1, Rdh10, Recql4, Rfx4, Rpl7, Rtel1, Rtf1, Slc8b1, Slco2a1, Slfn5, Sowahb, Speg, Spg11, Ssxb1, Stat3, Sult2a6, Tex46, Tlr8, Tmem91, Tmprss7, Trim61, Ttc13, Ttc8, U2af1l4, Ugt3a1, Unc13d, Vat1, Vkorc1l1, Vmn1r124, Vmn1r51, Vmn1r64, Vmn2r14, Vmn2r27, Xxylt1, Zfp110, Zfp319, Zfp750 (PMID 27776689)

Ethylnitrosourea results in increased mutagenesis of intron:
- Acaca, Ankrd35, Aoc3, Cd1d2, Cd302, Cd4, Chst14, Col1a2, Crybg2, Ctnna1, Ctrb1, Cux2, Cyp2d12, Depdc1b, Dffb, Dip2a, Gnptg, Gpr137, Hmcn2, Lamc2, Lmbr1, Mcrs1, Mgat5b, Myo1f, Myrfl, Neil1, Nol9, Pcdha4, Phf2, Pisd-ps1, Pitpnm1, Plxnb2, Ppp1r21, Psmc2, Psmd13, Rapgef6, Rasa3, Rnf38, Rptor, Scnn1g, Scube2, Sf3b2, Sfi1, Sh2d4a, Slfn5os, Sp140, Spint1, Spon2, Strip1, Syne2, Tbcd, Tfcp2l1, Tmed4, Tmem8b, Trim60, Try10, Ttll10, Txnrd3, Ubash3a, Upf1, Utp20, Wdfy3, Ybey, Zdhhc14, Zmiz1 (PMID 27776689)
- Antxr1, Capsl, Scnm1 (PMID 16300676)
- Enam (PMID 15649948)
- Pax6 (PMID 16303964)
- Rs1 (PMID 16088326)

Ethylnitrosourea results in increased mutagenesis of exon:
- Ap2a1, Capsl, Mc1r, Myd88, Pak4, Scnm1, Usp29, Zim1 (PMID 16300676)
- Ear-ps9, Pisd-ps1, Rpsa-ps4 (PMID 27776689)
- Ldha, Saa3 (PMID 16180137)
- Aqp2 (PMID 16121255)
- Cacna1a (PMID 17376154)
- Crygb (PMID 15878859)
- Edn3 (PMID 17516928)
- Enam (PMID 15649948)
- Gck (PMID 15161764)
- Gja1 (PMID 16155213)
- Glra1 (PMID 16964444)
- Grm6 (PMID 17430614)
- Hadhb (PMID 17116638)
- Hr (PMID 16455232)
- Il7 (PMID 17151827)
- Kcnq2 (PMID 16464983)
- Kit (PMID 15731517)
- Otof (PMID 17967520)
- Pax6 (PMID 16303964)
- Scn8a (PMID 15170223)
- Tnf (PMID 16751399)
- Trp53 (PMID 16357521)

Ethylnitrosourea results in increased expression of mRNA:
- Aen, Bax, Btg2, Ccng1, Cdkn1a, Cyp21a1, Cyp4a10, Fos, Gadd45b, Gdf15, Hmox1, Jun, Mbd1, Mdm2, Myc, Net1, Plk2, Ppp1r3c, Rcan1, Tubb4b (PMID 19100860)
- Mir22, Mir409, Mir543 (PMID 29777724)
- Bcl2, Bcl2l1 (PMID 30944280)
- Mir34a (PMID 22297810)

Ethylnitrosourea results in decreased expression of protein:
- Cdkn2c, Chek2, Gfi1, Gsk3b, Myt1, Ndn, Trp53 (PMID 28549617)
- Atg12, Inpp5d, Mtor, Pten (PMID 32902906)
- Ptprc (PMID 27725143)

Ethylnitrosourea results in increased mutagenesis of 3' UTR:
- Aplnr, Hmcn2, Hsf1, Lsm3, Pold1, Repin1, Serpinb3b, Tmem91 (PMID 27776689)
- Zfp111 (PMID 16300676)

Ethylnitrosourea results in decreased expression of mRNA:
- Ccne2, Cdkn1a, Gadd45b, Jun (PMID 24478143)
- mt-Nd1, Sod1 (PMID 20438828)
- Ppara (PMID 25689681)

Ethylnitrosourea results in increased expression of protein:
- Kdr, Pcna, Tek (PMID 28549617)
- Foxo1, Pdpk1 (PMID 32902906)
- Tfrc (PMID 27725143)
- Trp53 (PMID 9667752)

Ethylnitrosourea results in increased expression of:
- Dnmt1, Hdac1, Mbd1, Mecp2, Mlh1, Ptgs2 (PMID 21154115)

Ethylnitrosourea results in increased phosphorylation of protein:
- Akt1, Igf1r (PMID 32902906)
- Jak1, Stat5a (PMID 27725143)

Ethylnitrosourea results in decreased phosphorylation of protein:
- Becn1, Ulk1 (PMID 32902906)
- Stat3 (PMID 27725143)

Ethylnitrosourea results in increased activity of protein:
- Gata6, Nfya (PMID 16271038)
- Stat5b (PMID 30114225)

Ethylnitrosourea affects the expression of mRNA:
- Bax (PMID 11356909)

Ethylnitrosourea results in increased cleavage of protein:
- Casp3 (PMID 28549617)

Ethylnitrosourea results in decreased expression of:
- Cdkn2a (PMID 21154115)

Ethylnitrosourea results in increased mutagenesis of promoter:
- Mc1r (PMID 16300676)

Ethylnitrosourea results in decreased activity of protein:
- Ppara (PMID 30203046)

Ethylnitrosourea results in increased mutagenesis of enhancer:
- Shh (PMID 17049204)

Interactions in context:
- Quercetin inhibits the reaction [Ethylnitrosourea results in decreased expression of ATG12 protein] (PMID 32902906)
- Quercetin inhibits the reaction [Ethylnitrosourea results in decreased phosphorylation of BECN1 protein] (PMID 32902906)
- DICER1 protein affects the reaction [Ethylnitrosourea results in decreased expression of CCNE2 mRNA] (PMID 24478143)
- Ethylnitrosourea affects the reaction [DICER1 protein affects the expression of CCNE2 mRNA] (PMID 24478143)
- DICER1 protein affects the reaction [Ethylnitrosourea results in decreased expression of CDKN1A mRNA] (PMID 24478143)
- CDKN2A gene mutant form results in increased susceptibility to Ethylnitrosourea (PMID 17943659)
- Phytic Acid inhibits the reaction [Ethylnitrosourea results in decreased expression of CDKN2A] (PMID 21154115)
- DICER1 protein affects the reaction [Ethylnitrosourea results in decreased expression of GADD45B mRNA] (PMID 24478143)
- DICER1 protein affects the reaction [Ethylnitrosourea results in decreased expression of JUN mRNA] (PMID 24478143)
- Ethylnitrosourea promotes the reaction [GATA6 protein binds to KRAS exon] (PMID 16271038)
- HRAS protein results in increased susceptibility to Ethylnitrosourea (PMID 26558449)
- Ethylnitrosourea promotes the reaction [NFYA protein binds to KRAS exon] (PMID 16271038)
- Phytic Acid inhibits the reaction [Ethylnitrosourea results in increased expression of MLH1] (PMID 21154115)
- Phytic Acid inhibits the reaction [Ethylnitrosourea results in increased expression of PTGS2] (PMID 21154115)
- TRP53 affects the susceptibility to Ethylnitrosourea (PMID 11053539)
- TRP53 gene mutant form results in increased susceptibility to Ethylnitrosourea (PMID 16436596)
- Quercetin inhibits the reaction [Ethylnitrosourea results in decreased phosphorylation of ULK1 protein] (PMID 32902906)

Effects on cell and tissue processes:
- Ethylnitrosourea results in increased apoptotic process, in Bone Marrow (PMID 28549617)
- [Quercetin co-treated with Ethylnitrosourea] results in increased autophagy, in Femur, Bone Marrow (PMID 32902906)
- Ethylnitrosourea results in increased cell population proliferation, in Bone Marrow (PMID 28549617)
- Ethylnitrosourea results in increased cellular response to DNA damage stimulus, in Liver (PMID 29777724)
- Ethylnitrosourea results in increased cellular response to DNA damage stimulus, in Bone Marrow Cells (PMID 30944280, 32512035)
- [Ethylnitrosourea results in increased cellular response to DNA damage stimulus] which results in increased abundance of 8-Hydroxy-2'-Deoxyguanosine, in Bone Marrow Cells (PMID 32512035)
- Ethylnitrosourea results in increased DNA modification, in Bone Marrow (PMID 29733868)
- Ethylnitrosourea results in increased DNA modification, in Hepatocytes, Cells, Cultured (PMID 30714215)
- [Ethylnitrosourea results in increased DNA modification] which results in increased oxidation of Purines, in Bone Marrow (PMID 29733868)
- [Ethylnitrosourea results in increased DNA modification] which results in increased oxidation of Pyrimidines, in Bone Marrow (PMID 29733868)
- EPO protein promotes the reaction [Ethylnitrosourea results in increased micronucleus organization], in Reticulocytes (PMID 30944280)
- Ethylnitrosourea results in increased micronucleus organization, in Reticulocytes (PMID 30944280)
- Ethylnitrosourea affects proteoglycan metabolic process, in Femur, Bone Marrow (PMID 32902906)
- [Ethylnitrosourea affects proteoglycan metabolic process] which results in decreased abundance of Proteoglycans, in Femur, Bone Marrow (PMID 32902906)
- Ethylnitrosourea affects reactive oxygen species metabolic process, in Femur, Bone Marrow (PMID 32902906)
- [Ethylnitrosourea affects reactive oxygen species metabolic process] which results in increased abundance of Reactive Oxygen Species, in Femur, Bone Marrow (PMID 32902906)
- Quercetin inhibits the reaction [[Ethylnitrosourea affects reactive oxygen species metabolic process] which results in increased abundance of Reactive Oxygen Species], in Femur, Bone Marrow (PMID 32902906)
- Ethylnitrosourea affects regulation of mitochondrial membrane potential, in Bone Marrow (PMID 28549617)
